Pathway figure: Schematic diagram summarizing the proximal upstream role of proline-rich tyrosine kinase 2 (Pyk2) in hypoxia-induced pulmonary artery smooth muscle cell (PASMC) proliferation
Paper: Proline-rich tyrosine kinase 2 downregulates peroxisome proliferator–activated receptor gamma to promote hypoxia-induced pulmonary artery smooth muscle cell proliferation. Kaiser M. Bijli, et al. Pulm Circ. 2016 Jun;6(2):202-210. PMC4869925, Figure 7
Automatic matches of the figure's words to Homo sapiens gene names (unchecked): MAPK3, PTK2B, NOX4, MAPK1, NFKB1

Caption: Schematic diagram summarizing the proximal upstream role of proline-rich tyrosine kinase 2 (Pyk2) in hypoxia-induced pulmonary artery smooth muscle cell (PASMC) proliferation. Hypoxia induces activation of Pyk2, which in turn activates extracellular signal–regulated kinase (ERK) 1/2, leading to nuclear factor-kappa B (NF-κB) activation, NADPH oxidase 4 (Nox4) expression, H2O2 generation, and downregulation of peroxisome proliferator–activated receptor gamma (PPARγ). Our previous reports demonstrated that the ERK 1/2–NF-κB–Nox4–H2O2pathway was required for hypoxic human PASMC proliferation and that reductions in PPARγ were sufficient to activate this pathway and the proliferation of pulmonary vascular wall cells. Collectively, these findings indicate that hypoxia-induced Pyk2 activation triggers the ERK 1/2–NF-κB–Nox4–H2O2 cascade to reduce PPARγ levels. Reductions in PPARγ can promote feed-forward activation of Pyk2 (dashed arrow), thereby contributing to sustained activation of this proliferative signaling cascade. Depletion or inhibition of Pyk2 can attenuate these signaling mechanisms, restore PPARγ levels, attenuate proliferation of PASMCs, and thereby potentially reduce pulmonary hypertension.
